Organism: Ganoderma lucidum (Ling zhi medicinal fungus) (Bracket fungus)

Sub-pathway: farnesyl diphosphate from geranyl diphosphate and isopentenyl diphosphate
Step 1 of 1: Farnesyl pyrophosphate synthase, gene FPS, UniProt B4YA15, EC 2.5.1.10, 2.5.1.1
  isopentenyl diphosphate + dimethylallyl diphosphate => (2E)-geranyl diphosphate + diphosphate [RHEA:22408]
  isopentenyl diphosphate + (2E)-geranyl diphosphate => (2E,6E)-farnesyl diphosphate + diphosphate [RHEA:19361]
  Cofactors: Mg(2+)
  Function: Farnesyl pyrophosphate synthase; part of the second module of ergosterol biosynthesis pathway that includes the middle steps of the pathway (By similarity). The second module involves the formation of farnesyl diphosphate, which is also an important intermediate in the biosynthesis of ubiquinone, dolichol, heme and prenylated proteins (By similarity). This module also plays a key role in the biosynthesis of triterpenes such as ganoderic acids (GA), a group of highly oxygenated lanostane-type triterpenoids which are well recognized as a main group of unique bioactive compounds in the medicinal mushroom Ganoderma lucidum (PubMed:22203490, PubMed:31253150). Activity by the mevalonate kinase first converts mevalonate into 5-phosphomevalonate (By similarity). 5-phosphomevalonate is then further converted to 5-diphosphomevalonate by the phosphomevalonate kinase (By similarity). The diphosphomevalonate decarboxylase MVD then produces isopentenyl diphosphate (PubMed:22203490). The isopentenyl-diphosphate delta-isomerase then catalyzes the 1,3-allylic rearrangement of the homoallylic substrate isopentenyl (IPP) to its highly electrophilic allylic isomer, dimethylallyl diphosphate (DMAPP) (By similarity). Finally the farnesyl diphosphate synthase FPS catalyzes the sequential condensation of isopentenyl pyrophosphate with dimethylallyl pyrophosphate, and then with the resultant geranylpyrophosphate to the ultimate product farnesyl pyrophosphate (PubMed:18540102, PubMed:31253150).
  Evidence for the pathway: by similarity

Pathway: farnesyl diphosphate biosynthesis (isoprenoid biosynthesis) in Ganoderma lucidum (Ling zhi medicinal fungus) (Bracket fungus).
